3-methylbutanol biosynthesis (engineered) (MetaCyc pathway; reactions matched in BKMS-react)

- alcohol dehydrogenase (EC 1.1.1.1) [Homo sapiens ADH1A, ADH1B, ADH1C, ADH6, ADH7, ADH5; Mus musculus Adh1, Adh7, Adh5; Saccharomyces cerevisiae S288C ADH1, ADH2, ADH3, ADH4, ADH5, SFA1; Escherichia coli K-12 yiaY, adhE, adhP, eutG, frmA; Arabidopsis thaliana ADH1, At1g22430, At1g22440, At1g32780, At1g64710, At4g22110, At5g24760, At5g42250, ADH2]; alcohol dehydrogenase (NADP+) (EC 1.1.1.2) [Homo sapiens AKR1A1, AKR7A3; Mus musculus Akr1a1; Saccharomyces cerevisiae S288C ADH6, ADH7, YPR1; Escherichia coli K-12 ahr, dkgA, dkgB, gpr, yahK, yeaE, yqhD]; 3-methylbutanal reductase (EC 1.1.1.265) [Saccharomyces cerevisiae S288C GRE2]: 3-methylbutanol + NAD+ = 3-methylbutanal + NADH + H+
   note: see R05686 (NADPH); natural substrates
   ids: KEGG R05685; MetaCyc 1.1.1.265-RXN_WOP,RXN-7693; SABIO-RK 5281; BRENDA BR26045_WOP
- 3-isopropylmalate dehydratase (EC 4.2.1.33) [Saccharomyces cerevisiae S288C LEU1; Escherichia coli K-12 leuC, leuD; Arabidopsis thaliana IIL1, SSU2, SSU3, SSU1; Bacillus subtilis subsp. subtilis str. 168 leuC, leuD]; no enzyme assigned: (2R,3S)-3-isopropylmalate = 2-isopropylmaleate + H2O
   note: Catalyzes the isomerization between (2R,3S)-3-isopropylmalate and 3-hydroxy-4-methyl-3-carboxypentanoate, via the formation of (2S)-2 isopropylmaleate.; natural substrates
   ids: KEGG R03968,R04001; MetaCyc 3-ISOPROPYLMALISOM-RXN,RXN-8991; SABIO-RK 3704,3736; BRENDA BR413,BR49521,BS1964
- no enzyme assigned; 3-isopropylmalate dehydrogenase (EC 1.1.1.85) [Saccharomyces cerevisiae S288C LEU2; Escherichia coli K-12 leuB; Arabidopsis thaliana IMDH1, IMDH2, IMDH3; Bacillus subtilis subsp. subtilis str. 168 leuB]: (2R,3S)-3-isopropylmalate + NAD+ = (2S)-2-isopropyl-3-oxosuccinate + NADH + H+
   note: subsequently R01652; natural substrates
   ids: KEGG R04426; MetaCyc 3-ISOPROPYLMALDEHYDROG-RXN; BRENDA BR47597,BS371258,BS373119
- 2-isopropylmalate synthase (EC 2.3.3.13) [Saccharomyces cerevisiae S288C LEU4, LEU9; Escherichia coli K-12 leuA; Arabidopsis thaliana IPMS1, IPMS2; Bacillus subtilis subsp. subtilis str. 168 leuA]; methylthioalkylmalate synthase (EC 2.3.3.17) [Arabidopsis thaliana MAM1, MAM2, MAM3]: acetyl-CoA + 3-methyl-2-oxobutanoate + H2O = (2S)-2-isopropylmalate + CoA
   note: natural substrates
   ids: KEGG R01213; MetaCyc 2-ISOPROPYLMALATESYN-RXN; SABIO-RK 545; BRENDA BR47381,BS353415,BS375022,BS438748
- pyruvate decarboxylase (EC 4.1.1.1) [Arabidopsis thaliana PDC1, PDC2, PDC3, PDC4]; benzoylformate decarboxylase (EC 4.1.1.7); branched-chain-2-oxoacid decarboxylase (EC 4.1.1.72) [Saccharomyces cerevisiae S288C ARO10, PDC1, PDC5, PDC6, THI3]: 2-oxoisohexanoate = CO2 + isopentanal
   note: natural substrates
   ids: MetaCyc RXN-7692; BRENDA BS363284
-  (EC SPONTANEOUS); spontaneous reaction (EC 0.0.0.0); 3-isopropylmalate dehydrogenase (EC 1.1.1.85) [Saccharomyces cerevisiae S288C LEU2; Escherichia coli K-12 leuB; Arabidopsis thaliana IMDH1, IMDH2, IMDH3; Bacillus subtilis subsp. subtilis str. 168 leuB]: (2S)-2-isopropyl-3-oxosuccinate + H+ = 4-methyl-2-oxopentanoate + CO2
   note: spontaneous (following EC 1.1.1.85 or R04426 reaction); natural substrates
   ids: KEGG R01652; MetaCyc RXN-7800; BRENDA BR52894
Gene names in square brackets are Swiss-Prot proteins with that EC number.